Cephalosporins
Homo sapiens, Comparative Toxicogenomics Database, MeSH D002511

Interactions in context:
- SLC22A8 protein affects the secretion of Cephalosporins (PMID 16098483)
